An enzyme

## Reaction
* 4-chlorobenzoyl-CoA + H2O = 4-hydroxybenzoyl CoA + chloride

## Reactions in KEGG
* 4-Fluorobenzoyl-CoA + H2O <=> 4-Hydroxybenzoyl-CoA + Hydrofluoric acid (R08118)
* 4-Chlorobenzoyl-CoA + H2O <=> 4-Hydroxybenzoyl-CoA + Cl- + H+ (R04101)

## Substrates
* 4-chlorobenzoyl-CoA; H2O

## Products
* 4-hydroxybenzoyl CoA; chloride

## Pathways
* Fluorobenzoate degradation (map00364)
* Metabolic pathways (map01100)
* Microbial metabolism in diverse environments (map01120)

This enzyme is 4-chlorobenzoyl-CoA dehalogenase.
EC 3.8.1.7
Class: Hydrolases > Acting on halide bonds > In carbon-halide compounds
Systematic name: 4-chlorobenzoyl CoA chlorohydrolase

## Comment
* Specific for dehalogenation at the 4-position. Can dehalogenate substrates bearing fluorine, chlorine, bromine and iodine in the 4-position. This enzyme is part of the bacterial 2,4-dichlorobenzoate degradation pathway.

## Orthologs
* 4-chlorobenzoyl-CoA dehalogenase (fcbB, K14418)

## History
* EC 3.8.1.7 created 1999

## References
* Chang KH et al. Isolation and characterization of the three polypeptide components of 4-chlorobenzoate dehalogenase from Pseudomonas sp. strain CBS-3. Biochemistry 31:5605-10 (1992) PMID:1610806
* Crooks GP and Copley SD. Purification and characterization of 4-chlorobenzoyl CoA dehalogenase from Arthrobacter sp. strain 4-CB1. Biochemistry 33:11645-9 (1994) PMID:7918379
